Reaction catalysed:
- prostaglandin H2 = prostaglandin D2
Rhea reactions: prostaglandin H2 = prostaglandin D2 (RHEA:10600)
Cofactors recorded on its proteins: glutathione (4)

Swiss-Prot proteins (17 in 14 organisms):
- Bos taurus (Bovine): PTGDS (O02853)
- Canis lupus familiaris (Dog) (Canis familiaris): PTGDS (Q9XS65)
- Equus caballus (Horse): PTGDS (O97921)
- Felis catus (Cat) (Felis silvestris catus): PTGDS (Q29487)
- Gallus gallus (Chicken): HPGDS (O73888)
- Gorilla gorilla gorilla (Western lowland gorilla): PTGDS (Q8WNM1)
- Homo sapiens (Human): HPGDS (O60760), PTGDS (P41222)
- Macaca fuscata fuscata (Japanese macaque): PTGDS (Q9TUI1)
- Mus musculus (Mouse): Hpgds (Q9JHF7), Ptgds (O09114)
- Ovis aries (Sheep): PTGDS (Q9XSM0)
- Pongo pygmaeus (Bornean orangutan): PTGDS (Q8WNM0)
- Rattus norvegicus (Rat): Hpgds (O35543), Ptgds (P22057)
- Sus scrofa (Pig): PTGDS (Q29095)
- Ursus arctos (Brown bear) (Grizzly bear): PTGDS (Q29562)

This is EC 5.3.99.2, prostaglandin-D synthase.
Other names: PGD2 synthase; PGH-PGD isomerase; prostaglandin D2 synthase; prostaglandin D synthetase; prostaglandin endoperoxide Delta-isomerase; prostaglandin-H2 Delta-isomerase
Class: Isomerases (EC 5.-.-.-) > Intramolecular oxidoreductases (EC 5.3.-.-) > Other intramolecular oxidoreductases (EC 5.3.99.-)
Comments:
- Brings about the opening of the epidioxy bridge.
